Reaction: Schizokinen <=> Rhizobactin 1021
KEGG reaction R13597

[Equation]
Schizokinen <=> Rhizobactin 1021
